IGLC3 (immunoglobulin lambda constant 3 (Kern-Oz+ marker))
Signalling relations curated in SPIKE. Organism: Homo sapiens.

- Interacts with: IGHG1 [PMID 9530559]; UBQLN4 (Y2H) [PMID 16713569]